Possible Homo sapiens genes, matched automatically to the figure's text: NFS1, PLP1, PPOX, ACAT1, TXNIP

Caption: Complete de novo thiamin biosynthetic pathway in bacteria.
Paper: The Structural and Biochemical Foundations of Thiamin Biosynthesis. Christopher T. Jurgenson, et al. Annu Rev Biochem. 2009;78:569-603. PMC6078420, Figure 1
Pathway figure: Complete de novo thiamin biosynthetic pathway in bacteria
